The Metal Ion (Mn2+-iron) Transporter (Nramp) Family (TC 2.A.55)

Transporter Classification Database family. Class 2: Electrochemical Potential-driven Transporters; subclass 2.A: Porters (uniporters, symporters, antiporters). Superfamily: APC Superfamily.

Homologues of this family are found in various yeasts, plants, animals, archaea, and Gram-negative and Gram-positive bacteria termed ''natural resistance-associated'' macrophage protein (NRAMP) proteins because one of the animal homologues plays a role in resistance to intracellular bacterial pathogens such as Salmonella enterica serovar Typhimurium, Leishmania donovani and Mycobacterium bovis. The natural history of SLC11 genes in vertebrates has been discussed by Neves et al. (2011). Proposed to be a distant member of the DMT Superfamily (TC# 2.A.7), several human pathologies may result from defects in Nramp-dependent Fe2+ or Mn2+ transport, including iron overload, neurodegenerative diseases and innate susceptibility to infectious diseases (Cellier 2012). Nramp-driven transport of iron across membranes is selective for ferrous ions although iron is mostly present as ferric ions in the growth media and in engulfed bacteria (Peracino et al. 2022). These systems use a 3D network of residues articulating a Me2+-selective carrier conformational switch which is maintained in fast-evolving clades at the cost of divergent epistatic interactions, impacting carrier shape and dynamics (Cellier 2023).

Humans and rodents possess two distinct NRAMPs. The broad specificity NRAMP2 (DMT1), which transports a range of divalent metal cations, transports Fe2+ and H+ with a 1:1 stoichiometry and apparent affinities of 6 μm and about 1 μm, respectively. Variable H+:Fe2+ stoichiometry has also been reported. The order of substrate preference for NRAMP2 is Fe2+> Zn2+> Mn2+> Co2+> Ca2+> Cu2+> Ni2+> Pb2+. Many of these ions can inhibit iron absorption. Mutation of Nramp2 in rodents leads to defective endosomal iron export within the ferritin cycle, impaired intestinal iron absorption and microcytic anemia. Symptoms of Mn2+ deficiency are also seen. It is found in apical membranes of intestinal epithelial cells but also in late endosomes and lysosomes.

In contrast to the widely expressed NRAMP2, NRAMP1 is expressed primarily in macrophages and monocytes and appears to have a preference for Mn2+ rather than Fe2+. NRAMP1 (TC# 2.A.55.2.3) has been reported to function by metal:H+ antiport (Techau et al., 2007). It is hypothesized that a deficiency for Mn2+ or some other metal prevents the generation of reactive oxygenic and nitrogenic compounds that are used by macrophage to combat pathogens. This hypothesis is supported by studies on the bacterial NRAMP homologues which exhibit extremely high selectivity for Mn2+ over Fe2+, Zn2+ and other divalent cations. Regulation of these transporters in bacteria can occur through Fur, OxyR, and most commonly a DtxR homolog, MntR. The NRAMP family in plants contributes to cadmium accumulation (Kozak and Antosiewicz 2025).

The Smf1 protein of Saccharomyces cerevisiae appears to catalyze high-affinity (Km = 0.3 μm) Mn2+ uptake while the closely related Smf2 protein may catalyze low affinity (Km = 60 μm) Mn2+ uptake in the same organism. Both proteins also mediate H+-dependent Fe2+ uptake. These proteins are of 575 and 549 amino acyl residues in length and are predicted to have 8-12 transmembrane α-helical spanners. The E. coli homologue of 412 aas exhibits 11 putative and confirmed TMSs with the N-terminus in and the C-terminus out. The yeast proteins may be localized to the vacuole and/or the plasma membrane of the yeast cell. Indirect and some direct experiments suggest that they may be able to transport several heavy metals including Mn2+, Cu2+, Cd2+ and Co2+. A third yeast protein, Smf3p, appears to be exclusively intracellular, possibly in the Golgi. Nramp2 (Slc11A2) of Homo sapiens (TC #2.A.55.2.1) has a 12 TMS topology with intracellular N- and C-termini. Two-fold structural symmetry in the arrangement of membrane helices for TM1-5 and TM6-10 (conserved Slc2 hydrophobic core) is suggested (Czachorowski et al., 2009). The NRAMP family genes in tea plant (Camellia sinensis) have been identified (Li et al. 2021).

The Nramp family of divalent metal transporters enables manganese import in bacteria and dietary iron uptake in mammals. Bozzi et al. 2016 determined the crystal structure of the Deinococcus radiodurans Nramp homolog (DraNramp) in an inward-facing apo state, including the complete transmembrane (TM) segment 1a (absent from a previous Nramp structure). Cysteine accessibility scanning results Allowed identification of the metal-permeation pathway in the alternate outward-open conformation. Two natural anemia-causing glycine-to-arginine mutations impaired transition metal transport in both human Nramp2 and DraNramp. The TM4 G153R mutation perturbs the closing of the outward metal-permeation pathway and alters the selectivity of the conserved metal-binding site. In contrast, the TM1a G45R mutation prevents conformational change by sterically blocking the essential movement of that helix, thus locking the transporter in an inward-facing state (Bozzi et al. 2016).

Sl-NRAMP genes in the tomato genome encoded 4 dissimilar orthologs (Ma et al. 2025). Phylogenetic analysis classified the four Sl-NRAMP proteins into two distinct groups, group A and group B. The encoded proteins ranged in length from 509 amino acids in Sl-NRAMP3 to 773 amino acids in Sl-NRAMP4. The number of predicted transmembrane domains in SlNRAMPs ranged from 12 to 14. Expression analysis in 20 samples from three key developmental stages were collected for metabolic profiling and RNA-seq, revealed that group A genes, including Sl-NRAMP1 and Sl-NRAMP2, were predominantly expressed in flowers and mature roots, while group B genes, including Sl-NRAMP3 and Sl-NRAMP4, exhibited relatively high expression in leaves and roots, respectively. Quantitative RT‒PCR analysis demonstrated differential regulation of Sl-NRAMP expression in roots under cadmium and salt stress. The results highlighted that SlNRAMP4 is critical for cadmium sensitivity, whereas SlNRAMP2 plays a role in the early detection and signaling of NaCl stress (Ma et al. 2025).

The generalized transport reaction catalyzed by Nramp family proteins is:

Me2+ (out) H+ (out) ⇌ Me2+ (in) H+ (in)